Pathway figure: Parallels and intersection of UC and IgG4-related disease pathways
Paper: An unusual cause of bilateral orbital swelling: Immunoglobulin G4–related orbital disease arising in a patient with ulcerative colitis. Dawn Queen, et al. JAAD Case Rep. 2019 Jul;5(7):634-638. PMC6630043, F4
Text mining of the figure suggests these Homo sapiens genes: TGFB3, TGFB2, TGFB1, APC

Caption: Parallels and intersection of UC and IgG4-related disease pathways. A, An unknown antigen in the IgG4 pathway and an epithelial autoantigen in the UC pathway both stimulate antigen-presenting cells. B, Antigen-presenting cells activate naïve T cells and lead to a Th2-dominant response, with increases in the number of Tregs and Th17 cells. C, Th2 cells release IL-4, which promotes naïve B-cell differentiation into plasma cells and immunoglobulin isotype switching to IgG4. D, IgG4 infiltration of orbits leads to fibrosis and IgG4-ROD. E, Tregs release IL-10 and transforming growth factor-β, which contribute to fibrosis. F, Th17 cells and Th17-related cytokines induce autoimmunity and promote inflammation.
